Caption: Adipose tissue signaling in breast cancer. (A) Leptin, a major adipocytokine released by adipose tissue binds to the leptin receptor and activates the JAK2-STAT3 pathway leading to proliferation and stemness of BC cells. Leptin transactivated HER2 receptor in absence of its ligand via JAK2, which leads to BC survival. Leptin also activates the ER receptor in absence of estrogens and, furthermore, inhibits its proteasomal degradation. (B) Aromatase secreted by adipose tissue converts androgens to estrogens leading to an increase in BC risk. (C) Visfatin increases the MAPK-ERK pathway through an unknown receptor thereby increasing BC proliferation. Activated MAPK also activates STAT3 signaling. (D) FABP4 expression is transcriptionally activated by the ERK-Ets1 pathway. Upon activation, FABP4 increases proliferation and migration of BC cells by nuclear accumulation of PPARγ and SREB2. Furthermore, FABP4 translocates to the cytoplasm where it binds to RA and, therefore, leads to cell differentiation. (E) Adiponectin increases the insulin signaling, glucose uptake, decreases glycogen synthesis and inhibits STAT3 and NFκB mediated signaling leading to the inhibition of BC survival and progression. (F) SFRP1 signaling through the integrin receptor inhibits pro-inflammatory cytokines, TGFβ and Wnt signaling, thereby inhibiting BC progression.
Paper: The Importance of Breast Adipose Tissue in Breast Cancer. Charu Kothari, et al. Int J Mol Sci. 2020 Aug;21(16):5760. PMC7460846, F2
Pathway figure: Adipose tissue signaling in breast cancer
